Organism: Plasmodium falciparum 3D7
Source: Malaria Parasite Metabolic Pathways (MPMP)

Roles in the map and the genes that fill them:
- GAP: PF3D7_0506700 (GTPase-activating protein, putative); PF3D7_0804900 (GTPase-activating protein, putative); PF3D7_0904000 (GTPase-activating protein, putative); PF3D7_0907200 (GTPase-activating protein, putative); PF3D7_1016200 (Rab3 GTPase-activating protein non-catalytic subunit, putative); PF3D7_1114200 (GTPase-activating protein, putative); PF3D7_1405100 (GTPase-activating protein, putative); PF3D7_1473100 (GTPase-activating protein, putative)
- GEF: PF3D7_0508500 (nd6 protein, putative)
- RAP: PF3D7_0516000 (RAP protein, putative); PF3D7_0526000 (RAP protein, putative); PF3D7_0604800 (RAP protein, putative); PF3D7_0628900 (RAP protein, putative); PF3D7_0707800 (RAP protein, putative); PF3D7_1024600 (RAP protein, putative); PF3D7_1114400 (rap protein, putative); PF3D7_1123600 (RAP protein, putative); PF3D7_1355200 (RAP protein, putative); PF3D7_1453600 (RAP protein, putative); PF3D7_1470600 (RAP21)

Pathway name: Temporal regulation of Rap

Category: Physiology > Intracellular traffic
